Pathway figure: Proposed role of RUNDC3B in the MAPK signalling pathway
Paper: The expression of RUNDC3B is associated with promoter methylation in lymphoid malignancies. Dane W. Burmeister, et al. Hematol Oncol. 2017 Mar;35(1):25-33. PMC5363240, F5
Automatic matches of the figure's words to Homo sapiens gene names (unchecked): CRAT, MOS, RUNDC3B, MAX, MYC, ELK1, SMAD4

Caption: Proposed role of RUNDC3B in the MAPK signalling pathway. RUNDC3B is hypothesized to interact with Rap2 based on homology with RUNDC3A. In this model, Rap2 activates RUNDC3B, which then interacts with MAP kinases to influence downstream responses
